S-adenosyl-L-methionine biosynthesis in Ligilactobacillus salivarius (strain UCC118) (Lactobacillus salivarius)

Class: Amino-acid biosynthesis

Sub-pathway: S-adenosyl-L-methionine from L-methionine
Step 1 of 1: S-adenosylmethionine synthase, gene metK (LSL_0441), UniProt Q1WUT4, EC 2.5.1.6
  L-methionine + ATP + H2O = S-adenosyl-L-methionine + phosphate + diphosphate [RHEA:21080]
  Cofactors: Mg(2+), K(+)
  Location: Cytoplasm
  Evidence for the pathway: by sequence model
